Regulon: MerR regulon
Species: Acidovorax sp. JS42
Database: RegPrecise 3
Biological process: Mercury resistance
Effector: Mercury ion, (Hg2+)
Regulator family: MerR
Regulator locus tag: Ajs_1474, Ajs_1301, Ajs_2699
Regulog: MerR - Comamonadaceae
Regulator type: Transcription factor
Regulation mode: activator
Size: 5 genes in 2 operons
Method: comparative genomics reconstruction; positions are relative to the first gene's start codon

Regulated operons:
Operon merT-merP
  Site: ACTCCGTACTTAACTACGGAAG at -34 (score 6.5)
  merT (Ajs_1475): Mercury uptake inner membane protein
  merP (Ajs_1476): Periplasmic mercury (+2) binding protein
Operon merT-merP-merA
  Site: ACTCCGTAGTTGACTACGGAAG at -63 (score 6.2)
  merT (Ajs_1300): Mercury uptake inner membane protein
  merP (Ajs_1299): Periplasmic mercury (+2) binding protein
  merA (Ajs_1298): Mercuric ion reductase (EC 1.16.1.1)
